Causal activity model. Organism: Saccharomyces cerevisiae S288C.

1. (R,R)-butanediol dehydrogenase activity, enabled by BDH1 [automatically integrated combinatorial, direct assay: GO_REF:0000123, PMID 10938079]
   (R,R)-butane-2,3-diol + NAD(1-) => hydron + (R)-acetoin + NADH(2-) [GO_REF:0000123]
   occurs in: cytosol [GO_REF:0000123]
   part of: butanediol catabolic process [GO_REF:0000123]

Gene products: BDH1

Model: (R,R)-butanediol degradation